MNXR152956: monosaccharide-transporting ATPase

Reaction: H(+) (MNXM1) [side 1] + ADP (MNXM40333) [side 1] + D-allopyranose (MNXM732105) [side 1] + phosphate (MNXM9) [side 1] = ATP (MNXM3) [side 1] + D-allopyranose (MNXM732105) [side 2] + H2O (WATER) [side 1]
Mass and charge balanced. Transport between compartments.
Compounds:
- H(+) (MNXM1; mnx:PROTON), H, charge 1, SMILES [H+]
- ADP (MNXM40333; chebi:456216), C10H12N5O10P2, charge -3, SMILES NC1=NC=NC2=C1N=CN2[C@@H]1O[C@H](COP(=O)([O-])OP(=O)([O-])[O-])[C@@H](O)[C@H]1O
- D-allopyranose (MNXM732105; chebi:4093), C6H12O6, charge 0, SMILES OC[C@H]1OC(O)[C@H](O)[C@H](O)[C@@H]1O
- phosphate (MNXM9; chebi:43474), HO4P, charge -2, SMILES [H]OP(=O)([O-])[O-]
- ATP (MNXM3; chebi:30616), C10H12N5O13P3, charge -4, SMILES NC1=NC=NC2=C1N=CN2[C@@H]1O[C@H](COP(=O)([O-])OP(=O)([O-])OP(=O)([O-])[O-])[C@@H](O)[C@H]1O
- H2O (WATER; mnx:WATER), H2O, charge 0, SMILES [H]O[H]
EC numbers: 3.6.3.17 (Transferred entry: 7.5.2.8); 7.5.2.i

The same reaction in each source database:
- ModelSEED rxn05185 (monosaccharide-transporting ATPase; 3.6.3.17-RXN.ce.metaexp.ALLOSE_ALLOSE; ABC-42-RXN.cp; ATP phosphohydrolase (monosaccharide-importing); D-Allose ABC transport; D-allose transport via ABC system): H2O [inside] + ATP [inside] + D-Allose [outside] = ADP [inside] + Phosphate [inside] + H+ [inside] + D-Allose [inside]
- ModelSEED rxn08112 (ABC-42-RXN.cp; ATP phosphohydrolase (monosaccharide-importing); D-Allose ABC transport; D-allose transport via ABC system; monosaccharide-transporting ATPase): H2O [inside] + ATP [inside] + D-Allose [outside] = ADP [inside] + Phosphate [inside] + H+ [inside] + D-Allose [inside]
